OptFlux repository model iJW145: Carbon fixation in photosynthetic organisms
Organism: Mycoplasmoides pneumoniae M129
1 reaction and 1 gene.
The model file names no subsystems; reactions are grouped by the subsystem or pathway that their identifiers have in BiGG, VMH, KEGG or MetaCyc, so a group may be only a fragment of its pathway.

- D-Glyceraldehyde 3-phosphate + D-Fructose 6-phosphate <=> D-Erythrose 4-phosphate + D-Xylulose 5-phosphate in the cytosol. transketolase, encoded by MPN082. KEGG R01067.